Reaction: PMF [side 1] + raffinose [side 1] = PMF [side 2] + raffinose [side 2]
Mass and charge balanced. Transport between compartments.
Compounds:
- PMF (MNXM01; mnx:PMF), H, charge 1, SMILES [H+]
- raffinose (MNXM1108339; chebi:16634), C18H32O16, charge 0, SMILES OC[C@H]1O[C@H](OC[C@H]2O[C@H](O[C@]3(CO)O[C@H](CO)[C@@H](O)[C@@H]3O)[C@H](O)[C@@H](O)[C@@H]2O)[C@H](O)[C@@H](O)[C@H]1O

The same reaction in each source database:
- BiGG: H+ [cytosol] + Raffinose C18H32O16 [cytosol] = H+ [extracellular] + Raffinose C18H32O16 [extracellular]
- ModelSEED: H+ [outside] + Melitose [outside] = H+ [inside] + Melitose [inside]

Names: Raffinose transport in via proton symport; TRANS-RXNAVI-26524.ce.brachyexp.CPD-1099_CPD-1099

Source identifiers: BiGG RAFFINt2, ModelSEED rxn05643
MetaNetX MNXR146218
